Poly-(R)-3-hydroxybutanoate biosynthesis in Ectopseudomonas oleovorans (Pseudomonas oleovorans)

Class: Biopolymer metabolism

Member: Poly(3-hydroxyalkanoate) polymerase 1, gene phaC1, UniProt P26494, EC 2.3.1.-
  Function: Synthesizes poly(3-hydroxyalkanoates) (PHA), complements a mutant of P.putida that does not make PHA.
Member: Poly(3-hydroxyalkanoate) polymerase 2, gene phaC2, UniProt P26496, EC 2.3.1.-
  Function: Synthesizes poly(3-hydroxyalkanoates) (PHA), complements a mutant of P.putida that does not make PHA.
